Reaction class: C1x-C2x:*-*:C1y+C1y-C1y+C2x; C1y-C2x:O1a-*:C1x+C1y-C2x+C1y
KEGG reaction class RC01578 (atom-type changes at the reaction centre, the different atoms and the matched atoms)

Substrate-product pairs:
  Cholic acid / 3alpha,12alpha-Dihydroxy-5beta-chol-6-enoate

Reactions:
  Cholic acid <=> 3alpha,12alpha-Dihydroxy-5beta-chol-6-enoate + H2O (R02798)
